Iron
Bos taurus, Comparative Toxicogenomics Database, MeSH D007501

Iron results in increased expression of protein:
- CASP3, CDKN1A, TP53 (PMID 16957011)

Iron binds to protein:
- LTF (PMID 16936800)
- RPE65 (PMID 16319067)

Iron results in decreased expression of protein:
- BCL2 (PMID 16957011)

Interactions in context:
- [Iron co-treated with dihydroxyfumarate] results in increased activity of CASP3 protein (PMID 16456084)
- Iron results in increased cleavage of and results in increased activity of CASP3 protein (PMID 16957011)
- Propranolol inhibits the reaction [[Iron co-treated with dihydroxyfumarate] results in increased activity of CASP3 protein] (PMID 16456084)

Effects on cell and tissue processes:
- Iron affects positive regulation of male gonad development, in Genitalia, Male (PMID 24897786)
